Reaction: adenosylcob(III)alamin (MNXM1104551) + diphosphate (MNXM11) + phosphate (MNXM9) = Cbl (MNXM1104756) + H(+) (MNXM1) + ATP (MNXM3) + H2O (WATER)
Mass and charge balanced.
Compounds:
- adenosylcob(III)alamin (MNXM1104551; chebi:18408), C72H100CoN18O17P, charge 0, SMILES CC1=CC2=C(C=C1C)[N+]1=CN2[C@H]2O[C@H](CO)[C@@H](OP(=O)([O-])O[C@H](C)CNC(=O)CC[C@@]3(C)C4=C(C)C5=[N+]6C(=CC7=[N+]8C(=C(C)C9=[N+]%10[C@@](C)([C@@H]([C@@H]3CC(N)=O)N4[Co-3]168%10C[C@H]1O[C@@H](N3C=NC4=C3N=CN=C4N)[C@H](O)[C@@H]1O)[C@@](C)(CC(N)=O)[C@@H]9CCC(N)=O)[C@@](C)(CC(N)=O)[C@@H]7CCC(N)=O)C(C)(C)[C@@H]5CCC(N)=O)[C@H]2O
- diphosphate (MNXM11; chebi:33019), HO7P2, charge -3, SMILES [H]OP(=O)([O-])OP(=O)([O-])[O-]
- phosphate (MNXM9; chebi:43474), HO4P, charge -2, SMILES [H]OP(=O)([O-])[O-]
- Cbl (MNXM1104756; seedM:cpd00635), C62H87CoN13O14P, charge -2, SMILES CC1=C(C)C=C2C(=C1)N1C=[N+]2[C@H]2O[C@H](CO)[C@@H](OP(=O)([O-])O[C@H](C)CNC(=O)CC[C@@]3(C)C4=C(C)C5=[N+]6C(=CC7=C(CCC(N)=O)[C@](C)(CC(N)=O)C8=C(C)C9=[N+]%10[C@@](C)([C@@H]([C@@H]3CC(N)=O)N4[Co-4]16%10N78)[C@@](C)(CC(N)=O)[C@@H]9CCC(N)=O)C(C)(C)[C@@H]5CCC(N)=O)[C@H]2O
- H(+) (MNXM1; mnx:PROTON), H, charge 1, SMILES [H+]
- ATP (MNXM3; chebi:30616), C10H12N5O13P3, charge -4, SMILES NC1=NC=NC2=C1N=CN2[C@@H]1O[C@H](COP(=O)([O-])OP(=O)([O-])OP(=O)([O-])[O-])[C@@H](O)[C@H]1O
- H2O (WATER; mnx:WATER), H2O, charge 0, SMILES [H]O[H]

The same reaction in each source database:
- BiGG: Adenosylcobalamin + Phosphate + Diphosphate = ATP C10H12N5O13P3 + Cob(I)alamin + H2O H2O
- MetaCyc: ATP + cob(I)alamin + H2O => adenosylcobalamin + diphosphate + phosphate
- ModelSEED: H2O + ATP + Cbl = Phosphate + PPi + H+ + Calomide

Names: Cob(I)alamin adenosyltransferase; cob(I)alamin adenosyltransferase; CBLAT; corrinoid adenosyltransferase
EC numbers: 2.5.1.17 (corrinoid adenosyltransferase)
Source identifiers: BiGG CBLAT_DELETE, MetaCyc RXN-19333, ModelSEED rxn10091
MetaNetX MNXR136176
